LINC01266 (Homo sapiens): relations recorded in Comparative Toxicogenomics Database

LINC01266 is affected by Aflatoxin B2 alpha [PMID 30157460]; triclosan [PMID 30510588].